Pathway: chorismate biosynthesis
Organism: Syntrophobacter fumaroxidans (strain DSM 10017 / MPOB)

Class: Metabolic intermediate biosynthesis

Sub-pathway: chorismate from D-erythrose 4-phosphate and phosphoenolpyruvate
Step 3 of 7: 3-dehydroquinate dehydratase, gene aroD (Sfum_2722), UniProt A0LLU8, EC 4.2.1.10
  3-dehydroquinate = 3-dehydroshikimate + H2O [RHEA:21096]
  Evidence for the pathway: by sequence model
Step 4 of 7: Shikimate dehydrogenase (NADP(+)), gene aroE (Sfum_2721), UniProt A0LLU7, EC 1.1.1.25
  shikimate + NADP(+) = 3-dehydroshikimate + NADPH + H(+) [RHEA:17737]
  Function: Involved in the biosynthesis of the chorismate, which leads to the biosynthesis of aromatic amino acids. Catalyzes the reversible NADPH linked reduction of 3-dehydroshikimate (DHSA) to yield shikimate (SA).
  Evidence for the pathway: by sequence model
Step 6 of 7: 3-phosphoshikimate 1-carboxyvinyltransferase, gene aroA (Sfum_2720), UniProt A0LLU6, EC 2.5.1.19
  3-phosphoshikimate + phosphoenolpyruvate => 5-O-(1-carboxyvinyl)-3-phosphoshikimate + phosphate [RHEA:21256]
  Location: Cytoplasm
  Function: Catalyzes the transfer of the enolpyruvyl moiety of phosphoenolpyruvate (PEP) to the 5-hydroxyl of shikimate-3-phosphate (S3P) to produce enolpyruvyl shikimate-3-phosphate and inorganic phosphate.
  Evidence for the pathway: by sequence model
Step 7 of 7: Chorismate synthase, gene aroC (Sfum_0041), UniProt A0LE92, EC 4.2.3.5
  5-O-(1-carboxyvinyl)-3-phosphoshikimate = chorismate + phosphate [RHEA:21020]
  Cofactors: FMNH2
  Function: Catalyzes the anti-1,4-elimination of the C-3 phosphate and the C-6 proR hydrogen from 5-enolpyruvylshikimate-3-phosphate (EPSP) to yield chorismate, which is the branch point compound that serves as the starting substrate for the three terminal pathways of aromatic amino acid biosynthesis. This reaction introduces a second double bond into the aromatic ring system.
  Evidence for the pathway: by sequence model
